MNXR173373: R04254

Reaction: (3R)-3-hydroxybutanoyl-CoA = CoA + Poly-beta-hydroxybutyrate
Not balanced or not checked.
Compounds:
- (3R)-3-hydroxybutanoyl-CoA (MNXM1364140; chebi:57315), C25H38N7O18P3S, charge -4, SMILES C[C@@H](O)CC(=O)SCCNC(=O)CCNC(=O)[C@H](O)C(C)(C)COP(=O)([O-])OP(=O)([O-])OC[C@H]1O[C@@H](N2C=NC3=C2N=CN=C3N)[C@H](O)[C@@H]1OP(=O)([O-])[O-]
- CoA (MNXM727276; chebi:57287), C21H32N7O16P3S, charge -4, SMILES CC(C)(COP(=O)([O-])OP(=O)([O-])OC[C@H]1O[C@@H](N2C=NC3=C2N=CN=C3N)[C@H](O)[C@@H]1OP(=O)([O-])[O-])[C@@H](O)C(=O)NCCC(=O)NCCS
- Poly-beta-hydroxybutyrate (MNXM739391; seedM:cpd12836)
EC numbers: 2.3.1.-

The same reaction in each source database:
- ModelSEED rxn15455 (R04254; poly(R)-hydroxyalkanoic acid synthase, class I;Acyltransferases): (R)-3-Hydroxybutanoyl-CoA = CoA + Poly-beta-hydroxybutyrate
- ModelSEED rxn31316 (poly(R)-hydroxyalkanoic acid synthase, class I;Acyltransferases; R_R04254_m): (R)-3-Hydroxybutanoyl-CoA = CoA + Poly-beta-hydroxybutyrate
- ModelSEED rxn31317 (poly(R)-hydroxyalkanoic acid synthase, class I;Acyltransferases; R_R04254_p): (R)-3-Hydroxybutanoyl-CoA = CoA + Poly-beta-hydroxybutyrate
- ModelSEED rxn31318 (poly(R)-hydroxyalkanoic acid synthase, class I;Acyltransferases; R_R04254_x): (R)-3-Hydroxybutanoyl-CoA = CoA + Poly-beta-hydroxybutyrate
